Target: CCN5
Organism: Homo sapiens
Identifier: O76076
Protein name: CCN family member 5

Regulation collected from pathway and interaction resources:
1. AR (Androgen receptor) activates CCN5 [SPIKE; PMID 16195407]
2. Signalling regulators without a cited paper, each acts on CCN5: IGF1R [PhosphoPoint]
3. ESR1 (Estrogen receptor) induces transcription of CCN5 [DoRothEA-A, ExTRI, HTRIdb, PAZAR, RegNetwork, TRED, DoRothEA confidence A; PMID 12659671, 15798095, 18414489, 22765757]
4. AR (Androgen receptor) regulates transcription of CCN5 [HTRIdb; PMID 20610535]
5. CTNNB1 (Catenin beta-1) induces transcription of CCN5 [TFactS; PMID 12154096]
6. CUX1 (Homeobox protein cut-like 1) induces transcription of CCN5 [Pavlidis2021; PMID 19635798]
7. CUX1 (Protein CASP) induces transcription of CCN5 [Pavlidis2021; PMID 19635798]
8. ELK1 (ETS domain-containing protein Elk-1) induces transcription of CCN5 [TRRUST, DoRothEA confidence D; PMID 16740701]
9. hsa-miR-449 targets the mRNA of CCN5 [miRecords; PMID 19351815]

Intercellular roles and location: ecm, extracellular, intracellular, ligand, secreted